MNXR177147: sulfur reductase

Reaction: hydrogen sulfide + Acceptor = a reduced two electron carrier
Not balanced or not checked.
EC numbers: 1.97.1.3 (Transferred entry: 1.12.98.4)

The same reaction in each source database:
- ModelSEED rxn24736 (sulfur reductase; (donor):sulfur oxidoreductase; RXN-8269.c): Donor-H2 = H2S + Acceptor
